MNXR109162: pregnanediol:NAD+ oxidoreductase

Reaction: NADH (MNXM10) + 3alpha-hydroxy-5beta-pregnan-20-one (MNXM1369259) + H(+) (MNXM1) = 3alpha,20alpha-dihydroxy-5beta-pregnane (MNXM1364379) + NAD(+) (MNXM8)
Mass and charge balanced.
Compounds:
- NADH (MNXM10; chebi:57945), C21H27N7O14P2, charge -2, SMILES NC(=O)C1=CN([C@@H]2O[C@H](COP(=O)([O-])OP(=O)([O-])OC[C@H]3O[C@@H](N4C=NC5=C4N=CN=C5N)[C@H](O)[C@@H]3O)[C@@H](O)[C@H]2O)C=CC1
- 3alpha-hydroxy-5beta-pregnan-20-one (MNXM1369259; chebi:1712), C21H34O2, charge 0, SMILES CC(=O)[C@H]1CC[C@H]2[C@@H]3CC[C@@H]4C[C@H](O)CC[C@]4(C)[C@H]3CC[C@]12C
- H(+) (MNXM1; mnx:PROTON), H, charge 1, SMILES [H+]
- 3alpha,20alpha-dihydroxy-5beta-pregnane (MNXM1364379; chebi:8387), C21H36O2, charge 0, SMILES C[C@H](O)[C@H]1CC[C@H]2[C@@H]3CC[C@@H]4C[C@H](O)CC[C@]4(C)[C@H]3CC[C@]12C
- NAD(+) (MNXM8; chebi:57540), C21H26N7O14P2, charge -1, SMILES NC(=O)C1=CC=C[N+]([C@@H]2O[C@H](COP(=O)([O-])OP(=O)([O-])OC[C@H]3O[C@@H](N4C=NC5=C4N=CN=C5N)[C@H](O)[C@@H]3O)[C@@H](O)[C@H]2O)=C1
EC numbers: 1.1.1.53 (3alpha(or 20beta)-hydroxysteroid dehydrogenase)

The same reaction in each source database:
- KEGG R04847 (pregnanediol:NAD+ oxidoreductase): Pregnanediol + NAD+ <=> Pregnanolone + NADH + H+
- ModelSEED rxn03316 (Pregnanediol:NAD+ oxidoreductase; R04847): NAD + Diol = NADH + H+ + 3alpha-Hydroxy-5beta-pregnane-20-one
